Reaction: AH2 + formaldehyde + NH4(+) = methylamine + A + H2O
Not balanced or not checked.

The same reaction in each source database:
- ModelSEED: H2O + Methanamine + A = NH3 + Formaldehyde + AH2

Names: methylamine:amicyanin oxidoreductase (deaminating); R00606; methylamine:acceptor oxidoreductase (deaminating); methylamine dehydrogenase (amicyanin)
EC numbers: 1.4.9.1 (methylamine dehydrogenase (amicyanin))
Source identifiers: ModelSEED rxn13964
MetaNetX MNXR137837
